UDP-3-O-[(3R)-3-hydroxyacyl]-alpha-D-glucosamine (cpd43634) in ModelSEED biochemistry

formula C19H29N3O18P2R, charge -1; SMILES *C[C@@H](O)CC(=O)O[C@@H]1[C@@H]([NH3+])[C@@H](OP(=O)([O-])OP(=O)([O-])OC[C@H]2O[C@@H](n3ccc(=O)[nH]c3=O)[C@H](O)[C@@H]2O)O[C@H](CO)[C@H]1O

MetaCyc UDP-3R-hydroxyacyl-GlcN

Formed in:
- H2O + UDP-3-O-[(3R)-3-hydroxyacyl]-N-acetyl-alpha-D-glucosamine <=> Acetate + UDP-3-O-[(3R)-3-hydroxyacyl]-alpha-D-glucosamine (rxn60367)
Consumed in:
- (R)-3-Hydroxyacyl-[acyl-carrier protein] + UDP-3-O-[(3R)-3-hydroxyacyl]-alpha-D-glucosamine <=> H+ + ACP + UDP-2-N,3-O-bis[(3R)-3-hydroxyacyl]-alpha-D-glucosamine (rxn57442)